CXXC4 (CXXC finger protein 4)
Signalling relations curated in SPIKE. Organism: Homo sapiens.

- Downstream: CXXC4 inhibits (-) DVL1 by physical interaction. Xenopus [Hino 2001, PMID 11113207] [Michiue 2004, PMID 15108311]
- Interacts with: DVL1 [PMID 11113207, 15108311, 18931698]